Candidate Homo sapiens genes, from OCR of the figure and alias matching: IFNG, TRIM28, TRIM6, TRIM16, TRIM21, TRIM22, TRIM49, TRIM17, ULK1, TRIM37, ATG101, ATG13, TRAF6, TRIM32, TRIM59, TFEB, TRIM65, AMBRA1

Caption: Regulation of AMPK and mTOR activity. TRIM28 stimulates AMPK proteasomal degradation, through its degradative ubiquitination. The binding and ubiquitination of AMPK requires the interaction of TRIM28 with the protein MAGE-A3/6. TRIM37 is a negative regulator of autophagy that activates mTOR pathway by promoting the interaction between mTORC1 and RAG proteins. TRIM19 negatively regulates autophagy by controlling Ca2+ flux from ER to mitochondria to ensure ATP production. Regulation of BECLIN 1 and ULK1 complex. TRIM5α, 6, 16, 20, 21, 22, 49, and 50 associate with both autophagic proteins ULK1 and BECLIN 1 assembling these factors in a complex and promoting their functions. Most of these TRIMs act in response to selective stimuli like HIV infection (TRIM5α), Endomembrane damage (TRIM16), interferon γ (IFN-γ) stimulation (TRIM20, TRIM21), and HDAC inhibition (TRIM50). A group of TRIM proteins regulates autophagy initiation preferably acting only on ULK1 or BECLIN 1. TRIM32 interacts with the autophagy cofactor AMBRA1 and promotes ULK1 kinase function by unanchored polyubiquitin. TRIM17 inhibits BECLIN 1 complex by promoting the interaction of BECLIN 1 with its negative regulator MCL-1. TRIM59 ubiquitinates and promotes the proteasomal degradation of the E3 ubiquitin ligase TRAF6, inhibiting BECLIN 1 activity. TRIM28 positively regulates autophagy promoting VPS34 activation by sumoylation. Regulation of autophagy at transcriptional level. TRIM59 negatively regulates the expression of BECLIN 1, while TRIM22 stimulates autophagy by promoting BECLIN 1 expression. TRIM28 inhibits the expression of a series of autophagy inhibitory miRNAs. TRIM18 ubiquitinates and targets PP2A for proteasomal degradation, causing inhibition of TFEB activity. TRIM65 ubiquitinates and induces the degradation of TNRC6A, a component of the RNA-induced silencing complex (RISC), inhibiting the expression of a series of antiautophagic miRNAs. Proautophagic factors are colored in green, antiautophagic factors in red.
Paper: TRIM proteins in autophagy: selective sensors in cell damage and innate immune responses. Martina Di Rienzo, et al. Cell Death Differ. 2020 Mar;27(3):887-902. PMC7206068, Fig. 3
Pathway figure: TRIM proteins in autophagy: selective sensors in cell damage and innate immune responses
